Biotin biosynthesis in Hahella chejuensis (strain KCTC 2396)

Class: Cofactor biosynthesis

Member: Malonyl-[acyl-carrier protein] O-methyltransferase, gene bioC (HCH_05368), UniProt Q2SBD7, EC 2.1.1.197
  malonyl-[ACP] + S-adenosyl-L-methionine = malonyl-[ACP] methyl ester + S-adenosyl-L-homocysteine [RHEA:17105]
  Evidence for the pathway: by sequence model
Member: 8-amino-7-oxononanoate synthase, gene bioF (HCH_05370), UniProt Q2SBD5, EC 2.3.1.47
  6-carboxyhexanoyl-[ACP] + L-alanine + H(+) = (8S)-8-amino-7-oxononanoate + holo-[ACP] + CO2 [RHEA:42288]
  Cofactors: pyridoxal 5'-phosphate
  Evidence for the pathway: by sequence model

Sub-pathway: biotin from 7,8-diaminononanoate
Step 2 of 2: Biotin synthase, gene bioB (HCH_05371), UniProt Q2SBD4, EC 2.8.1.6
  (4R,5S)-dethiobiotin + (sulfur carrier)-SH + 2 reduced [2Fe-2S]-[ferredoxin] + 2 S-adenosyl-L-methionine = (sulfur carrier)-H + biotin + 2 5'-deoxyadenosine + 2 L-methionine + 2 oxidized [2Fe-2S]-[ferredoxin] [RHEA:22060]
  Cofactors: [4Fe-4S] cluster, [2Fe-2S] cluster
  Function: Catalyzes the conversion of dethiobiotin (DTB) to biotin by the insertion of a sulfur atom into dethiobiotin via a radical-based mechanism.
  Evidence for the pathway: by sequence model
